juglone
Caenorhabditis elegans, Comparative Toxicogenomics Database, MeSH C005134

Juglone results in increased expression of mRNA:
- aip-1 (PMID 20351174)
- gsr-1 (PMID 23593298)

Juglone results in increased expression of protein:
- hsp-16.2 (PMID 26141518)

Interactions in context:
- GSR-1 protein results in decreased susceptibility to juglone (PMID 23593298)
- SKN-1 protein affects the reaction [juglone results in increased expression of GSR-1 mRNA] (PMID 23593298)
- GSTO-1 protein affects the susceptibility to juglone (PMID 23593298)
- GSTO-1 protein results in decreased susceptibility to juglone (PMID 17901115)
- arctigenin inhibits the reaction [juglone results in increased expression of HSP-16.2 protein] (PMID 26141518)
- arctiin inhibits the reaction [juglone results in increased expression of HSP-16.2 protein] (PMID 26141518)
- matairesinol inhibits the reaction [juglone results in increased expression of HSP-16.2 protein] (PMID 26141518)

Effects on cell and tissue processes:
- GSR-1 protein affects the reaction [[juglone results in increased detection of oxidative stress] which results in decreased abundance of Glutathione], in Body Regions (PMID 23593298)
- GSR-1 protein affects the reaction [[juglone results in increased detection of oxidative stress] which results in increased abundance of gamma-glutamylcysteine], in Body Regions (PMID 23593298)
- GSR-1 protein affects the reaction [[juglone results in increased detection of oxidative stress] which results in increased abundance of Glutathione Disulfide], in Body Regions (PMID 23593298)
- juglone results in increased detection of oxidative stress, in Body Regions (PMID 23593298)
- [juglone results in increased detection of oxidative stress] which results in decreased abundance of Glutathione, in Body Regions (PMID 23593298)
- [juglone results in increased detection of oxidative stress] which results in increased abundance of gamma-glutamylcysteine, in Body Regions (PMID 23593298)
- [juglone results in increased detection of oxidative stress] which results in increased abundance of Glutathione Disulfide, in Body Regions (PMID 23593298)
- juglone affects determination of adult lifespan, in Tissues (PMID 30077708)
- [juglone affects determination of adult lifespan] which results in increased negative regulation of multicellular organismal process, in Tissues (PMID 30077708)
- Plant Extracts inhibits the reaction [juglone affects determination of adult lifespan], in Tissues (PMID 30077708)
- Plant Extracts inhibits the reaction [[juglone affects determination of adult lifespan] which results in increased negative regulation of multicellular organismal process], in Tissues (PMID 30077708)
- juglone results in increased negative regulation of multicellular organismal process, in Tissues (PMID 30077708)
- Plant Extracts inhibits the reaction [juglone results in increased negative regulation of multicellular organismal process], in Tissues (PMID 30077708)
- juglone results in increased negative regulation of oviposition, in Tissues (PMID 30077708)
- Plant Extracts inhibits the reaction [juglone results in increased negative regulation of oviposition], in Tissues (PMID 30077708)
